Possible Homo sapiens genes, matched automatically to the figure's text: BAG1, RARB, SAFB, RTN3, CTSE, SGSM3, SEPSECS

Caption: Interactions across MAPK, TNF, and IL-17 signaling pathways enriched by DEGs in livers after short-term reperfusion. Abbreviations: DEGs, Differentially Expressed Genes
Paper: Molecular Mechanisms of Ischemia/Reperfusion Injury and Graft Dysfunction in Liver Transplantation: Insights from Multi-Omics Studies in Rodent Animal Models. Zhengtao Liu, et al. Int J Biol Sci. 2025;21(5). PMC11900806, F3
Pathway figure: Interactions across MAPK, TNF, and IL-17 signaling pathways enriched by DEGs in livers after short-term reperfusion
